# Transmembrane protein 132A (gene TMEM132A, UniProt Q24JP5, HMDBP08176, locus 11q12.2); also called HSPA5-binding protein 1

Organism: Homo sapiens
Location: Golgi apparatus membrane; Endoplasmic reticulum membrane; Single-pass type I membrane protein; Single-pass type I membrane protein
Specific function: May play a role in embryonic and postnatal development of the brain. Increased resistance to cell death induced by serum starvation in cultured cells. Regulates cAMP-induced GFAP gene expression via STAT3 phosphorylation

## Associated metabolites
Cyclic AMP

## References
PMID 14702039, PMID 15489334, PMID 17974005, PMID 10997877